rDNA (rRNA genes (rDNA))
Signalling relations curated in SPIKE. Organism: Homo sapiens.

- Family with members: RNA28SN5, RNA5-8SN5, RNA18SN5
- Upstream: NorC inhibits (-) rDNA by transcription regulation [Mayer 2006, PMID 16678107]
- Upstream: RNA Polymerase I Holoenzyme (Human) activates (+) rDNA by transcription regulation [Werner 2009, PMID 19896367]